L-tryptophan degradation XI (mammalian, via kynurenine)
Source: HumanCyc, through Pathway Commons. Organism: Homo sapiens.
Pathway Commons derived these pairs by rule from the database's reactions. Any PMIDs belong to those reactions, and may not test the pair.

Binary relations derived from the pathway's reactions:
- Each of (1S)-N-(1,3-benzodioxol-5-yl)-1-(hydroxymethyl)-7-methoxy-9-methyl-1'-spiro[2,3-dihydro-1H-pyrido[3,4-b]indole-4,4'-piperidine]carboxamide, chloride, pyridoxal 5'-phosphate(2-) affects KMO [PMID 9237672, 10672018].
- Each of (E)-3-(indol-3-yl)acrylate(1-), 3-(indol-3-yl)lactate, 3-(indol-3-yl)pyruvate, indole-3-acetate, L-tryptophan zwitterion, 3-(1H-indol-3-yl)propanoate affects KYAT1 [PMID 15606768, 19338303].
- 3-hydroxybenzoate affects HAAO [PMID 7514594, 12007609].
- Each of kynurenic acid, iron(2+), iron(3+), quinolinate(2-), picolinate, cobalt(2+), chromium(3+) affects ACMSD [PMID 12140278, 17288562].
- Each of zinc(2+), cadmium(2+) affects ACMSD [PMID 12140278, 17288562]; HAAO [PMID 12007609].
- Each of L-cysteine zwitterion, Htris affects KYAT1 [PMID 15606768].
- AADAT catalyses a step that precedes the step catalysed by DHTKD1 [PMID 2188967, 9727038, 11752427, 12126930, 15946682, 18056995 and 2 more].
- ACMSD catalyses a step that precedes the step catalysed by ALDH8A1 [PMID 12140278, 17288562, 29703752].
- AFMID catalyses a step that precedes the step catalysed by AADAT [PMID 18620547]; GOT2 [PMID 17442055]; KMO [PMID 9237672, 10672018, 12007602]; KYAT1 [PMID 7883047, 8294935, 12007602, 13069505, 15364907, 15606768 and 2 more]; KYAT3 [PMID 7883047, 8294935, 12007602, 13069505, 15364907, 16376499 and 1 more]; KYNU [PMID 9180257].
- HAAO catalyses a step that precedes the step catalysed by ACMSD [PMID 7514594, 12007609, 12140278, 17288562].
- IDO1 catalyses a step that precedes the step catalysed by AFMID [PMID 26687, 1907934, 8666386, 11469796, 12007602, 12766158 and 3 more].
- IDO2 catalyses a step that precedes the step catalysed by AFMID [PMID 26687, 1907934, 8666386, 11469796, 12007602, 16477023 and 1 more].
- KMO catalyses a step that precedes the step catalysed by AADAT [PMID 9237672, 10672018, 18620547]; KYAT3 [PMID 9237672, 10672018]; KYNU [PMID 9180257, 9237672, 10672018].
- KYNU catalyses a step that precedes the step catalysed by HAAO [PMID 7514594, 9180257, 12007609].
- TDO2 catalyses a step that precedes the step catalysed by AFMID [PMID 26687, 1907934, 8666386, 11469796, 12007602, 16477023 and 3 more].
- 2-oxoglutarate(2-) is consumed under control of AADAT [PMID 12126930, 13069505, 18056995, 18056996, 18620547]; GOT2 [PMID 754189, 1973834, 3346220, 6930651, 7460273, 9537447 and 6 more]; KYAT1 [PMID 8908429, 10559215, 10756023, 13357462, 15016471, 15606768]; KYAT3.
- 3-hydroxyanthranilate is consumed under control of HAAO [PMID 7514594, 12007609].
- Each of coenzyme A(4-), 2-oxoadipate(2-) is consumed under control of DHTKD1 [PMID 2188967, 9727038, 11752427, 15946682, 23141293].
- 2-aminomuconate 6-semialdehyde(1-) is consumed under control of ALDH8A1 [PMID 29703752].
- L-tryptophan zwitterion is consumed under control of IDO1 [PMID 26687, 1907934, 8666386, 11469796, 12766158, 16477023 and 2 more]; IDO2 [PMID 26687, 1907934, 8666386, 11469796, 16477023, 17671174]; TDO2 [PMID 26687, 1907934, 8666386, 11469796, 16477023, 17671174 and 2 more].
- L-kynurenine zwitterion is consumed under control of AADAT [PMID 18620547]; GOT2 [PMID 17442055]; KMO [PMID 9237672, 10672018]; KYAT1 [PMID 15606768]; KYAT3; KYNU [PMID 9180257].
- 3-hydroxy-L-kynurenine zwitterion is consumed under control of AADAT [PMID 18620547]; KYAT3; KYNU [PMID 9180257].
- N-formyl-L-kynurenine zwitterion is consumed under control of AFMID.
- cis,cis-2-amino-3-(3-oxoprop-1-enyl)but-2-enedioate is consumed under control of ACMSD [PMID 12140278, 17288562].
- 4-(2-amino-3-hydroxyphenyl)-2,4-dioxobutanoate is used to produce xanthurenate.
- anthranilate is used to produce 3-hydroxyanthranilate, FAD(3-).
- 2-oxoglutarate(2-) is used to produce 4-(2-amino-3-hydroxyphenyl)-2,4-dioxobutanoate; L-glutamate(1-) [PMID 429360, 454616, 754189, 1737786, 1931970, 1973834 and 49 more]; 4-(2-aminophenyl)-2,4-dioxobutanoate [PMID 15016471].
- 7,8-dihydro-7,8-dihydroxykynurenic acid is used to produce 7,8-dihydroxykynurenate.
- hydrogen donor is used to produce acceptor [PMID 3107223, 3931955, 6406469, 9378846, 10027795, 11050152 and 4 more]; 5-(3'-carboxy-3'-oxopropyl)-4,6-dihydroxypicolinate, 7,8-dihydro-7,8-dihydroxykynurenic acid.
- kynurenic acid is used to produce 7,8-dihydro-7,8-dihydroxykynurenic acid, acceptor.
- 5-(3'-carboxy-3'-oxopropyl)-4,6-dihydroxypicolinate is used to produce 5-(2'-formylethyl)-4,6-dihydroxypicolinate.
- 3-hydroxyanthranilate is used to produce cis,cis-2-amino-3-(3-oxoprop-1-enyl)but-2-enedioate [PMID 7514594].
- coenzyme A(4-) is used to produce glutaryl-CoA(5-) [PMID 2188967, 9620315, 9727038, 11752427, 15946682, 16602100].
- 2-aminomuconate 6-semialdehyde(1-) is used to produce (2Z,4E)-2-ammoniomuconate(1-), picolinate.
- 2-oxoadipate(2-) is used to produce glutaryl-CoA(5-) [PMID 2188967, 9727038, 11752427, 15946682].
- 5-(3-carboxylato-3-oxoprop-1-en-1-yl)-4,6-dihydroxypyridine-2-carboxylate is used to produce 5-(3'-carboxy-3'-oxopropyl)-4,6-dihydroxypicolinate, acceptor.
- L-tryptophan zwitterion is used to produce N-formyl-L-kynurenine zwitterion.
- L-kynurenine zwitterion is used to produce 3-hydroxy-L-kynurenine zwitterion, 4-(2-aminophenyl)-2,4-dioxobutanoate, L-alanine zwitterion, L-glutamate(1-), anthranilate.
- 3-hydroxy-L-kynurenine zwitterion is used to produce 3-hydroxyanthranilate, 4-(2-amino-3-hydroxyphenyl)-2,4-dioxobutanoate, L-alanine zwitterion, L-glutamate(1-).
- 4-(2-aminophenyl)-2,4-dioxobutanoate is used to produce kynurenic acid.
- 7,8-dihydroxykynurenate is used to produce 5-(3-carboxylato-3-oxoprop-1-en-1-yl)-4,6-dihydroxypyridine-2-carboxylate.
- N-formyl-L-kynurenine zwitterion is used to produce L-kynurenine zwitterion, formate.
- (3E)-2-oxohex-3-enedioate is used to produce 2-oxoadipate(2-).
- (2Z,4E)-2-ammoniomuconate(1-) is used to produce (3E)-2-oxohex-3-enedioate, ammonium.
- 5-(2'-formylethyl)-4,6-dihydroxypicolinate is used to produce 5-(2'-carboxyethyl)-4,6-dihydroxypicolinate.
- cis,cis-2-amino-3-(3-oxoprop-1-enyl)but-2-enedioate is used to produce 2-aminomuconate 6-semialdehyde(1-) [PMID 12140278].
- AADAT controls production of 4-(2-amino-3-hydroxyphenyl)-2,4-dioxobutanoate, 4-(2-aminophenyl)-2,4-dioxobutanoate [PMID 18620547]; L-glutamate(1-) [PMID 12126930, 13069505, 18056995, 18056996, 18620547].
- ACMSD controls production of 2-aminomuconate 6-semialdehyde(1-) [PMID 12140278, 17288562].
- AFMID controls production of formate [PMID 12007602]; L-kynurenine zwitterion.
- ALDH8A1 controls production of (2Z,4E)-2-ammoniomuconate(1-) [PMID 29703752].
- DHTKD1 controls production of glutaryl-CoA(5-) [PMID 2188967, 9727038, 11752427, 15946682, 23141293].
- GOT2 controls production of L-glutamate(1-) [PMID 754189, 1973834, 3346220, 6930651, 7460273, 9537447 and 6 more]; 4-(2-aminophenyl)-2,4-dioxobutanoate [PMID 17442055].
- HAAO controls production of cis,cis-2-amino-3-(3-oxoprop-1-enyl)but-2-enedioate [PMID 7514594, 12007609].
- IDO1 controls production of N-formyl-L-kynurenine zwitterion [PMID 12766158, 18274832].
- IDO2 controls production of N-formyl-L-kynurenine zwitterion [PMID 17671174].
- KMO controls production of 3-hydroxy-L-kynurenine zwitterion [PMID 9237672, 10672018].
- KYAT1 controls production of L-glutamate(1-) [PMID 8908429, 10559215, 10756023, 13357462, 15016471, 15606768]; 4-(2-aminophenyl)-2,4-dioxobutanoate [PMID 15016471, 15606768].
- KYAT3 controls production of 4-(2-amino-3-hydroxyphenyl)-2,4-dioxobutanoate, 4-(2-aminophenyl)-2,4-dioxobutanoate, L-glutamate(1-).
- KYNU controls production of 3-hydroxyanthranilate, L-alanine zwitterion, anthranilate [PMID 9180257].
- TDO2 controls production of N-formyl-L-kynurenine zwitterion [PMID 18027945, 18370401].
- 2-oxoglutarate(2-) reacts with 3-hydroxy-L-kynurenine zwitterion, L-kynurenine zwitterion.
- hydrogen donor reacts with 5-(3-carboxylato-3-oxoprop-1-en-1-yl)-4,6-dihydroxypyridine-2-carboxylate, kynurenic acid.
- coenzyme A(4-) reacts with 2-oxoadipate(2-) [PMID 2188967, 9727038, 11752427, 15946682].

Genes (14): AADAT, ACMSD, AFMID, ALDH8A1, DHTKD1, GOT2, HAAO, IDO1, IDO2, KMO, KYAT1, KYAT3, KYNU, TDO2
Small molecules (50): (1S)-N-(1,3-benzodioxol-5-yl)-1-(hydroxymethyl)-7-methoxy-9-methyl-1'-spiro[2,3-dihydro-1H-pyrido[3,4-b]indole-4,4'-piperidine]carboxamide; (2Z,4E)-2-ammoniomuconate(1-); (3E)-2-oxohex-3-enedioate; (E)-3-(indol-3-yl)acrylate(1-); 2-aminomuconate 6-semialdehyde(1-); 2-oxoadipate(2-); 2-oxoglutarate(2-); 3-(1H-indol-3-yl)propanoate; 3-(indol-3-yl)lactate; 3-(indol-3-yl)pyruvate; 3-hydroxy-L-kynurenine zwitterion; 3-hydroxyanthranilate; 3-hydroxybenzoate; 4-(2-amino-3-hydroxyphenyl)-2,4-dioxobutanoate; 4-(2-aminophenyl)-2,4-dioxobutanoate; 5-(2'-carboxyethyl)-4,6-dihydroxypicolinate; 5-(2'-formylethyl)-4,6-dihydroxypicolinate; 5-(3'-carboxy-3'-oxopropyl)-4,6-dihydroxypicolinate; 5-(3-carboxylato-3-oxoprop-1-en-1-yl)-4,6-dihydroxypyridine-2-carboxylate; 7,8-dihydro-7,8-dihydroxykynurenic acid; 7,8-dihydroxykynurenate; FAD(3-); Htris; L-alanine zwitterion; L-cysteine zwitterion; L-glutamate(1-); L-kynurenine zwitterion; L-tryptophan zwitterion; N-formyl-L-kynurenine zwitterion; acceptor; ammonium; anthranilate; cadmium(2+); chloride; chromium(3+); cis,cis-2-amino-3-(3-oxoprop-1-enyl)but-2-enedioate; cobalt(2+); coenzyme A(4-); formate; glutaryl-CoA(5-); hydrogen donor; indole-3-acetate; iron(2+); iron(3+); kynurenic acid; picolinate; pyridoxal 5'-phosphate(2-); quinolinate(2-); xanthurenate; zinc(2+)